GL2 regulon
Arabidopsis thaliana, AGRIS AtRegNet

Regulator gene: AT1G79840, HD-ZIP IV family of homeobox-leucine zipper protein with lipid-binding START domain-containing protein

Repressed targets (1):
- PLDGAMMA1 (AT4G11850), phospholipase D gamma 1: direct, Ohashi et al. 2003, PMID 12775839
